Reaction: 6-(methylsulfanyl)hexyl-desulfoglucosinolate (MNXM10374) + 3'-phosphoadenylyl sulfate (MNXM1104555) = adenosine 3',5'-bisphosphate (MNXM1103458) + H(+) (MNXM1) + 6-(methylsulfanyl)hexyl-glucosinolate (MNXM737688)
Mass and charge balanced.

The same reaction in each source database:
- MetaCyc: 3'-phosphoadenylyl-sulfate + 6-(methylsulfanyl)hexyl-desulfoglucosinolate => adenosine 3',5'-bisphosphate + H+ + 6-(methylsulfanyl)hexyl-glucosinolate
- ModelSEED: 3-phosphoadenylylsulfate + 6-methylthiohexyldesulfoglucosinolate = Adenosine 3-5-bisphosphate + H+ + Glucolesquerellin

Names: RXNQT-4331.c; aliphatic desulfoglucosinolate sulfotransferase
EC numbers: 2.8.2.-; 2.8.2.38 (aliphatic desulfoglucosinolate sulfotransferase)
Source identifiers: MetaCyc RXNQT-4331, ModelSEED rxn27057
MetaNetX MNXR123842
